Caption: Passive defense systems in bacteriaSchematic representation of bacterial passive defense systems classified by core molecular mechanisms that eliminate phage threats through superinfection exclusion (SIE) or activation of abortive infection (Abi). a: Toxin-antitoxin systems operate via conditional neutralization of toxic proteins by cognate antitoxins. Under normal conditions, antitoxins inhibit toxin activity; disruption of this balance, often during phage infection, results in toxin activation, inducing growth arrest or programmed cell death to prevent phage replication. b: Key molecule depletion-based systems induce cellular suicide by depleting critical intracellular molecules essential for life. Representative targets include ATP (Molineux, 1991; Parma et al., 1992; Snyder, 1995; Snyder & McWilliams, 1989) and NAD+ (Garb et al., 2022; Huang et al., 2024), whose depletion disrupts metabolism and promotes cell death to block phage spread. c: Signaling pathway-mediated defense systems, typified by the cyclic oligonucleotide-based antiphage signaling system (CBASS), primarily produce second messengers in response to infection, which activate diverse downstream effectors capable of nucleic acid degradation, membrane disruption, NAD+ depletion, membrane pore formation, ultimately triggering cell suicide (Duncan-Lowey et al., 2021; Fatma et al., 2021; Hogrel et al., 2022; Jenson & Chen, 2024; Rousset & Sorek, 2023; Rousset et al., 2023; Severin et al., 2018; Wang & Zhang, 2023). d: Other passive defense systems include mechanistically distinct or incompletely characterized modules that contribute to Abi- or SIE-based defense but do not fit into the preceding categories
Paper: Bacterial defense systems: Mechanisms, homology to eukaryotic immune systems, and applications. Guan-Zong Li, et al. Zool Res. 2026 Jan 18;47(1). PMC13276650, F2
Pathway figure: Passive defense systems in bacteriaSchematic representation of bacterial passive defense systems classified by core molecular mechanisms that eliminate phage threats through superinfection exclusion (SIE) or activation of abortive infection (Abi)
